XIAPP3 (Homo sapiens): relations recorded in Comparative Toxicogenomics Database

XIAPP3 is affected by niclosamide [PMID 36318118].